Reaction: N-acetyl-D-glucosamine + G10008 = G00711 + H2O
Not balanced or not checked.

The same reaction in each source database:
- KEGG: G00711 + H2O <=> G10008 + N-Acetyl-D-glucosamine

Names: beta-N-acetylhexosaminidase
EC numbers: 3.2.1.52 (beta-N-acetylhexosaminidase)
Source identifiers: KEGG R10831
MetaNetX MNXR114146
